Network: LPA-GNAQ/11-RhoA signaling pathway
KEGG network element N01104, Homo sapiens
Type: Reference

## Definition
LPA -> LPAR -> (GNAQ,GNA11) -> ARHGEF12 -> RHOA

## Steps
1. LPA (1-Acyl-sn-glycerol 3-phosphate) activates LPAR (LPAR1, LPAR2, LPAR3, LPAR4, LPAR5).
2. LPAR activates (GNAQ,GNA11).
3. (GNAQ,GNA11) activates ARHGEF12.
4. ARHGEF12 activates RHOA.

## Metabolites
  1-Acyl-sn-glycerol 3-phosphate (C00681)

## Genes
  LPAR1; lysophosphatidic acid receptor 1 (GeneID 1902)
  LPAR2; lysophosphatidic acid receptor 2 (GeneID 9170)
  LPAR3; lysophosphatidic acid receptor 3 (GeneID 23566)
  LPAR4; lysophosphatidic acid receptor 4 (GeneID 2846)
  LPAR5; lysophosphatidic acid receptor 5 (GeneID 57121)
  GNAQ; G protein subunit alpha q (GeneID 2776)
  GNA11; G protein subunit alpha 11 (GeneID 2767)
  ARHGEF12; Rho guanine nucleotide exchange factor 12 (GeneID 23365)
  RHOA; ras homolog family member A (GeneID 387)

## Network maps
  Yersinia (nt06183)

## References
  Vogt S et al. Receptor-dependent RhoA activation in G12/G13-deficient cells: genetic evidence for an involvement of Gq/G11. J Biol Chem 278:28743-9 (2003) doi:10.1074/jbc.M304570200
  Aittaleb M et al. Structure and function of heterotrimeric G protein-regulated Rho guanine nucleotide exchange factors. Mol Pharmacol 77:111-25 (2010) doi:10.1124/mol.109.061234
